Automatic matches of the figure's words to Homo sapiens gene names (unchecked): MAP2K7, TNF, MAP2K4, IL1A, SMPD1, SLC10A1, IL1B, MAPK9

Caption: Downregulation of cholesterol 7α-hydroxylase (CYP7A1) by bile acids, cytokines, and FGF-15/19. Bile acids are transported into the hepatocyte via the Na+/taurocholate cotransporting polypeptide (NTCP). In vitro, bile acids activate ASM-generating ceramide, which causes the clustering and activation of the FAS receptor. This receptor then activates the JNK signaling pathway. Activation of the JNK 1/2 pathway by bile acids, TNF-α, IL-1, or fibroblast growth factor-15/19 (FGF-15/19) is hypothesized to result in the phosphorylation of HNF4α, decreasing its ability to activate the gene encoding CYP7A1. BARE, bile acid-responsive element; MKK4/7, MAP kinase kinase 4/7; RXR, retinoid X receptor.
Paper: Bile acids as regulatory molecules. Phillip B. Hylemon, et al. J Lipid Res. 2009 Aug;50(8):1509-1520. PMC2724047, Fig. 3
Pathway figure: Downregulation of cholesterol 7Alpha-hydroxylase (CYP7A1) by bile acids, cytokines, and FGF-15/19
